# Glycogenin-1 (GLG1, YKR058W, UniProt P36143); also called Glycogen synthesis initiator protein 1, Glycogenin glucosyltransferase 1

Organism: Saccharomyces cerevisiae S288C
EC: 2.4.1.186
General function: Involved in transferase activity, transferring glycosyl groups
Specific function: Self-glucosylating initiator of glycogen synthesis. Catalyzes the formation of a short alpha (1,4)-glucosyl chain covalently attached via a glucose 1-O-tyrosyl linkage to internal tyrosine residues. These chains act as primers for the elongation reaction catalyzed by glycogen synthase. Capable of transferring glucosyl residues to unbound acceptors such as free oligoglucans or oligoglucan derivatives

## Metabolites
Uridine diphosphate glucose; Uridine 5'-diphosphate

## Gene Ontology
Function: transferase activity, transferring glycosyl groups; catalytic activity; transferase activity

## References
PMID 8524228, PMID 8196765, PMID 8900126, PMID 10077186, PMID 12844361, PMID 12775844